Caption: Metabolomic and transcriptomic responses in sugarcane shoot apical meristem region related to whip emission 120 DAI of S. scitamineum. Transcriptomic data were obtained from a previous experiment using the same sugarcane genotype and experimental design (Schaker et al., ). Rectangles represent metabolites and ovals represent enzyme-encoded by genes detected previously (Schaker et al., ) within the same metabolic pathway. Red and Blue represent up or down regulation in infected plants, respectively.
Paper: Metabolome Dynamics of Smutted Sugarcane Reveals Mechanisms Involved in Disease Progression and Whip Emission. Patricia D. C. Schaker, et al. Front Plant Sci. 2017;8:882. PMC5450380, F9
Pathway figure: Metabolomic and transcriptomic responses in sugarcane shoot apical meristem region related to whip emission 120 DAI of S
